A KEGG reference pathway (all organisms)

## Interactions and regulation
RAPGEF4/RAPGEF3 activates the complex of RAP1A/RAP1B + RASSF5.
The complex of RAP1A/RAP1B + RASSF5 activates the complex of ITGB1 + ITGA4, the complex of ITGAL + ITGB2 and the complex of ITGAM + ITGB2.
The complex of ITGAL + ITGB2 activates VAV.
The complex of ITGAL + ITGB2 acts indirectly on PTK2B.
VAV activates RHOA.
RHOA activates ROCK1/ROCK2.
ROCK1/ROCK2 activates MYL2 group (MYL2, MYL5, MYL7, MYL9, MYL10, MYL12, MYLPF).
PTK2B acts indirectly on VAV.
VAV activates RAC2, CDC42 and RAC1.
JAM3 binds the complex of ITGB2 + ITGAM.
F11R binds the complex of ITGB2 + ITGAL.
VCAM1 binds the complex of ITGB1 + ITGA4 and MSN/EZR.
VCAM1 acts indirectly on PIK3CA_B_D/PIK3R1_2_3.
MSN/EZR acts indirectly on ACTB_G1.
PIK3CA_B_D/PIK3R1_2_3 acts indirectly on RAC1.
RAC1 activates the complex of CYBB + CYBA + NCF2 + NCF1 + NCF4.
MSN/EZR binds ICAM1.
ICAM1 binds the complex of ITGAL + ITGB2.
ICAM1 activates PLCG1/PLCG2.
ICAM1 acts indirectly on RHOA.
RHOA acts indirectly on PTK2, PXN and BCAR1.
ROCK1/ROCK2 activates MYL2 group by phosphorylation.
MYL2 group activates ACTB_G1.
ACTB_G1 binds CTNNA.
CTNNA binds CTNNB1.
THY1 binds the complex of ITGAM + ITGB2.
THY1 inhibits ARHGAP35/ARHGAP5.
ARHGAP35/ARHGAP5 inhibits RHOA.
CXCL12 binds CXCR4.
CXCR4 binds GNAI.
CXCR4 acts indirectly on PTK2B.
GNAI activates PIK3CA_B_D/PIK3R1_2_3.
PIK3CA_B_D/PIK3R1_2_3 activates ITK/TXK.
ITK/TXK activates VAV.
JAM2 binds the complex of ITGB1 + ITGA4.
CD99 binds CD99.
PECAM1 binds CTNNB1.
PECAM1 dissociates from PECAM1.
PRKCA/PRKCB/PRKCG acts indirectly on PTK2, PXN and BCAR1.
RAP1A/RAP1B inhibits RHOA and SIPA1.
RAP1A/RAP1B binds AF6.
CLDN/OCLN/ESAM binds CLDN/OCLN/ESAM.
CDH5 binds CTNND1 and CTNNB1.
CDH5 dissociates from CDH5.

## Orthologs on the map
phosphatidylinositol-4,5-bisphosphate 3-kinase catalytic subunit alpha/beta/delta (PIK3CA_B_D, K00922) [EC 2.7.1.153]: human PIK3CA, PIK3CB, PIK3CD, PIK3CG
phosphatidylinositol phospholipase C, gamma-1 (PLCG1, K01116) [EC 3.1.4.11]: human PLCG1
matrix metalloproteinase-2 (gelatinase A) (MMP2, K01398) [EC 3.4.24.24]: human MMP2
matrix metalloproteinase-9 (gelatinase B) (MMP9, K01403) [EC 3.4.24.35]: human MMP9
catenin beta 1 (CTNNB1, K02105): human CTNNB1
phosphoinositide-3-kinase regulatory subunit alpha/beta/delta (PIK3R1_2_3, K02649): human P3R3URF-PIK3R3, PIK3R5, PIK3R1, PIK3R2, PIK3R3
classical protein kinase C alpha type (PRKCA, K02677) [EC 2.7.11.13]: human PRKCA, PRKCB, PRKCG; budding yeast PKC1
C-X-C chemokine receptor type 4 (CXCR4, CD184, K04189): human CXCR4
Rap guanine nucleotide exchange factor 4 (RAPGEF4, EPAC2, K04351): human RAPGEF4
Ras-related protein Rap-1A (RAP1A, K04353): human RAP1A
Ras-related C3 botulinum toxin substrate 1 (RAC1, K04392): human RAC1
cell division control protein 42 (CDC42, K04393): human CDC42; budding yeast CDC42
p38 MAP kinase (P38, K04441) [EC 2.7.11.24]: human MAPK14, MAPK11, MAPK13, MAPK12; budding yeast HOG1
Ras homolog gene family, member A (RHOA, K04513): human RHOA; budding yeast RHO1
Rho-associated protein kinase 1 (ROCK1, K04514) [EC 2.7.11.39]: human ROCK1, ROCK2
guanine nucleotide-binding protein G(i) subunit alpha (GNAI, K04630): human GNAI1, GNAI2, GNAI3; budding yeast GPA2
catenin (cadherin-associated protein), delta 1 (CTNND1, K05690): human CTNND1
catenin alpha (CTNNA, K05691): human CTNNA1, CTNNA2, CTNNA3
actin beta/gamma 1 (ACTB_G1, K05692): human ACTB, ACTG1
actinin alpha 1/4 (ACTN1_4, K05699): human ACTN4, ACTN1, ACTN2, ACTN3
vinculin (VCL, K05700): human VCL
afadin (AF6, MLLT4, K05702): human AFDN
integrin alpha L (ITGAL, CD11a, K05718): human ITGAL
integrin beta 1 (ITGB1, CD29, K05719): human ITGB1
focal adhesion kinase 1 (PTK2, FAK, K05725) [EC 2.7.10.2]: human PTK2
breast cancer anti-estrogen resistance 1 (BCAR1, CAS, K05726): human BCAR1
guanine nucleotide exchange factor VAV (VAV, K05730): human VAV3, VAV1, VAV2
glucocorticoid receptor DNA-binding factor 1 (ARHGAP35, GRLF1, K05732): human ARHGAP35
paxillin (PXN, K05760): human PXN
moesin (MSN, K05763): human MSN
phosphatidylinositol phospholipase C, gamma-2 (PLCG2, K05859) [EC 3.1.4.11]: human PLCG2
focal adhesion kinase 2 (PTK2B, FAK2, K05871) [EC 2.7.10.2]: human PTK2B
claudin (CLDN, K06087): human CLDN24, CLDN34, CLDN16, CLDN4, CLDN3, CLDN7, CLDN23, CLDN19, CLDN14, CLDN15, CLDN17, CLDN20, CLDN11, CLDN18, CLDN22, CLDN25, CLDN5, CLDN12, CLDN10, CLDN8, CLDN6, CLDN2, CLDN1, CLDN9
occludin (OCLN, K06088): human OCLN
junctional adhesion molecule 1 (F11R, JAM1, K06089): human F11R
vasodilator-stimulated phosphoprotein (VASP, K06274): human VASP
integrin alpha M (ITGAM, CD11b, K06461): human ITGAM
integrin beta 2 (ITGB2, CD18, K06464): human ITGB2
platelet/endothelial cell adhesion molecule (PECAM1, CD31, K06471): human PECAM1
integrin alpha 4 (ITGA4, CD49d, K06483): human ITGA4
intercellular adhesion molecule 1 (ICAM1, CD54, K06490): human ICAM1
Thy-1 cell surface antigen (THY1, CD90, K06514): human THY1
CD99 antigen (CD99, MIC2, K06520): human CD99, CD99L2
vascular cell adhesion molecule 1 (VCAM1, CD106, K06527): human VCAM1
cadherin 5, type 2, VE-cadherin (CDH5, CD144, K06533): human CDH5
junctional adhesion molecule 2 (JAM2, CD322, K06735): human JAM2
junctional adhesion molecule 3 (JAM3, K06785): human JAM3
endothelial cell adhesion molecule (ESAM, K06787): human ESAM
tyrosine-protein phosphatase non-receptor type 11 (PTPN11, SHP2, K07293) [EC 3.1.3.48]: human PTPN11
IL2-inducible T-cell kinase (ITK, K07363) [EC 2.7.10.2]: human ITK
Ras-related protein Rap-1B (RAP1B, K07836): human RAP1B; budding yeast RSR1
Ras-related C3 botulinum toxin substrate 2 (RAC2, K07860): human RAC2
Ras homolog gene family, member H (RHOH, TTF, K07873): human RHOH
ezrin (EZR, VIL2, K08007): human EZR
cytochrome b-245, alpha polypeptide (CYBA, P22PHOX, K08009): human CYBA
neutrophil cytosolic factor 2 (NCF2, P67PHOX, K08010): human NCF2
neutrophil cytosolic factor 1 (NCF1, P47PHOX, K08011): human NCF1
neutrophil cytosolic factor 4 (NCF4, P40PHOX, K08012): human NCF4
signal-induced proliferation-associated gene 1 (SIPA1, K08013): human SIPA1
Rap guanine nucleotide exchange factor 3 (RAPGEF3, EPAC1, K08014): human RAPGEF3
Ras association domain-containing protein 5 (RASSF5, RAPL, K08015): human RASSF5
tyrosine-protein kinase TXK (TXK, RLK, K08016) [EC 2.7.10.2]: human TXK
C-X-C motif chemokine 12 (CXCL12, K10031): human CXCL12
myosin regulatory light chain 2 (MYL2, K10351): human MYL2
myosin regulatory light chain 5 (MYL5, K12753): human MYL5
myosin regulatory light chain 7 (MYL7, K12754): human MYL7
myosin regulatory light chain 9 (MYL9, K12755): human MYL9
myosin regulatory light chain 10 (MYL10, K12756): human MYL10
myosin regulatory light chain 12 (MYL12, K12757): human MYL12B, MYL12A
fast skeletal myosin light chain 2 (MYLPF, K12758): human MYL11
Rho GTPase-activating protein 5 (ARHGAP5, K13709): human ARHGAP5
Rho-associated protein kinase 2 (ROCK2, K17388) [EC 2.7.11.39]: human ROCK2
classical protein kinase C beta type (PRKCB, K19662) [EC 2.7.11.13]: human PRKCB
classical protein kinase C gamma type (PRKCG, K19663) [EC 2.7.11.13]: human PRKCG
NADPH oxidase 2 (CYBB, NOX2, K21421) [EC 1.-.-.-]: human CYBB

## Compounds
Hydrogen peroxide (C00027)
Calcium cation (C00076)
3',5'-Cyclic AMP (C00575)
1-Phosphatidyl-D-myo-inositol 4,5-bisphosphate (C04637)

The pathway described above: Leukocyte transendothelial migration
KEGG reference pathway map04670
Class: Organismal Systems > Immune system

Leukocyte migaration from the blood into tissues is vital for immune surveillance and inflammation. During this diapedesis of leukocytes, the leukocytes bind to endothelial cell adhesion molecules (CAM) and then migrate across the vascular endothelium. A leukocyte adherent to CAMs on the endothelial cells moves forward by leading-edge protrusion and retraction of its tail. In this process, alphaL /beta2 integrin activates through Vav1, RhoA, which subsequently activates the kinase p160ROCK. ROCK activation leads to MLC phosphorylation, resulting in retraction of the actin cytoskeleton. Moreover, Leukocytes activate endothelial cell signals that stimulate endothelial cell retraction during localized dissociation of the endothelial cell junctions. ICAM-1-mediated signals activate an endothelial cell calcium flux and PKC, which are required for ICAM-1 dependent leukocyte migration. VCAM-1 is involved in the opening of the "endothelial passage" through which leukocytes can extravasate. In this regard, VCAM-1 ligation induces NADPH oxidase activation and the production of reactive oxygen species (ROS) in a Rac-mediated manner, with subsequent activation of matrix metallopoteinases and loss of VE-cadherin-mediated adhesion.

## Related pathways
Cell adhesion molecule (CAM) interaction (map04514)
Regulation of actin cytoskeleton (map04810)

## Cross-references
GO: 0050900

## References
van Buul JD and Hordijk PL. Signaling in leukocyte transendothelial migration. Arterioscler Thromb Vasc Biol 24:824-33 (2004) doi:10.1161/01.ATV.0000122854.76267.5c
Wittchen ES et al. Trading spaces: Rap, Rac, and Rho as architects of transendothelial migration. Curr Opin Hematol 12:14-21 (2005) doi:10.1097/01.moh.0000147892.83713.a7
Barreiro O et al. Interactive protrusive structures during leukocyte adhesion and transendothelial migration. Front Biosci 9:1849-63 (2004) doi:10.2741/1285
Cook-Mills JM and Deem TL. Active participation of endothelial cells in inflammation. J Leukoc Biol 77:487-95 (2005) doi:10.1189/jlb.0904554
Imhof BA and Aurrand-Lions M. Adhesion mechanisms regulating the migration of monocytes. Nat Rev Immunol 4:432-44 (2004) doi:10.1038/nri1375
Deem TL and Cook-Mills JM. Vascular cell adhesion molecule 1 (VCAM-1) activation of endothelial cell matrix metalloproteinases: role of reactive oxygen species. Blood 104:2385-93 (2004) doi:10.1182/blood-2004-02-0665
Etienne-Manneville S et al. ICAM-1-coupled cytoskeletal rearrangements and transendothelial lymphocyte migration involve intracellular calcium signaling in brain endothelial cell lines. J Immunol 165:3375-83 (2000) doi:10.4049/jimmunol.165.6.3375
Chavakis T et al. Leukocyte trans-endothelial migration: JAMs add new pieces to the puzzle. Thromb Haemost 89:13-7 (2003) doi:10.1055/s-0037-1613537
Berg LJ et al. Tec family kinases in T lymphocyte development and function. Annu Rev Immunol 23:549-600 (2005) doi:10.1146/annurev.immunol.22.012703.104743
PubMed ids linked to this entry: 10975856, 12540948, 14976004, 14977592, 15173832, 15265790, 15604886, 15629883, 15771581
